Organism: Pseudomonas aeruginosa PAO1
Location: Cytoplasmic
Specific function: ATP binding

Protein: probable chaperone (PA2725)